Birnaviridae RNA-directed RNA polymerase
KEGG ortholog K26268
Symbol: VP1
EC: 2.7.7.48
